ITGAV (integrin, alpha V (vitronectin receptor, alpha polypeptide, antigen CD51))
Signalling relations curated in SPIKE. Organism: Homo sapiens.

Member of: Integrin, alpha/beta1 (complex); Integrins, alpha (family)
Interacts with: ANGPTL3 (Y2H) [PMID 11877390, 17145710]; SPP1 (IP) [PMID 16713569]; ITGB1 [PMID 14681455]; ITGB3 (Y2H) [PMID 11546839, 17145710]